Kinetic measurements of one enzymatic reaction
Bos taurus: argininosuccinate lyase (EC 4.3.2.1), ASL (Q3SZJ0). Source: Substrate-induced inactivation of argininosuccinate lyase by monofluorofumarate and difluorofumarate (PMID 6615795).
  - forward direction; tissue liver; pH 7.5, 25 °C; concentration(L-Arginine) 0.01 M, Km(Monofluorofumarate) 0.0014 ± 0.0001 M, concentration(Monofluorofumarate) 0 to 0.00333 M

Reaction: L-Arginine + Monofluorofumarate <-> Unknown (SABIO-RK)